EC 3.6.1.58, 8-oxo-dGDP phosphatase (SABIO-RK enzyme)
Other names: EC Classification 3.6.1.58
Class: Hydrolases > Acting on acid anhydrides > In phosphorous-containing anhydrides

Reactions measured:
- H2O + 8-oxo-dGDP <-> Phosphate + 8-oxo-dGMP
- H2O + 8-oxo-GDP <-> Phosphate + 8-oxo-GMP